Organism: Homo sapiens

Regulation collected from pathway and interaction resources:
TP53 (Cellular tumor antigen p53) activates [this gene product] [Cui2007, DIP, DOMINO, HPRD, Wang; PMID 12640129, 17470788, 17592138, 18172499, 18359851, 18413597, 18695251, 19196987, 19556538, 19805293, 20173098, 21857681, 22056774, 24667498, 17290220, 12421820]
MDM2 (E3 ubiquitin-protein ligase Mdm2) activates [this gene product] [DIP, DOMINO, HINT, HPRD, Wang; PMID 19805293, 22056774, 17290220, 17936559, 28553961, 33450248]
BARD1 (BRCA1-associated RING domain protein 1) activates [this gene product] [HINT, InnateDB, Wang; PMID 34102105, 34321665, 14636569]
BRCA1 (Breast cancer type 1 susceptibility protein) activates [this gene product] [DIP, HPRD, InnateDB, Wang; PMID 17873885, 11320250, 14636569]
UBA1 (Ubiquitin-like modifier-activating enzyme 1) activates [this gene product] [DIP, InnateDB, Wang; PMID 17597759, 21209336, 24816145]
EGFR (Epidermal growth factor receptor) acts on [this gene product] [HPRD, NetPath, PhosphoPoint, Wang; PMID 12218189, 19531499]
SKP1 (S-phase kinase-associated protein 1) activates [this gene product] [HINT, Wang; PMID 26976582, 30033217]
SYK (Tyrosine-protein kinase SYK) acts on [this gene product] [HPRD, PhosphoPoint, SPIKE; PMID 11046148, 16189514]
UBE2D1 (Ubiquitin-conjugating enzyme E2 D1) activates [this gene product] [DIP, Wang; PMID 21857666, 22842904]
USP5 (Ubiquitin carboxyl-terminal hydrolase 5) activates [this gene product] [DIP, SIGNOR; PMID 16007098, 26235645]
CBL (E3 ubiquitin-protein ligase CBL) activates [this gene product] [NetPath, Wang; PMID 19531499]
CHEK1 (Serine/threonine-protein kinase Chk1) acts on [this gene product] [HPRD, PhosphoPoint; PMID 16137618]
CUL1 (Cullin-1) activates [this gene product] [DIP, Wang; PMID 18264111]
E2F1 (Transcription factor E2F1) activates [this gene product] [ACSN, Cui2007, Wang; PMID 15897325]
ERBB2 (Receptor tyrosine-protein kinase erbB-2) acts on [this gene product] [HPRD, PhosphoPoint; PMID 12239347]
GRB2 (Growth factor receptor-bound protein 2) activates [this gene product] [NetPath, Wang; PMID 19531499]
HSP90AA1 (Heat shock protein HSP 90-alpha) inhibits [this gene product] [InnateDB, Wang; PMID 24816145]
IKBKB (Inhibitor of nuclear factor kappa-B kinase subunit beta) acts on [this gene product] [HPRD, PhosphoPoint; PMID 16267042]
LYN (Tyrosine-protein kinase Lyn) acts on [this gene product] [HPRD, PhosphoPoint; PMID 11046148]
NTRK1 (High affinity nerve growth factor receptor) acts on [this gene product] [HPRD, PhosphoPoint; PMID 16701206]
NTRK2 (BDNF/NT-3 growth factors receptor) acts on [this gene product] [HPRD, PhosphoPoint; PMID 16701206]
OTULIN (Ubiquitin thioesterase otulin) activates [this gene product] [SIGNOR; PMID 26235645]
SH3KBP1 (SH3 domain-containing kinase-binding protein 1) activates [this gene product] [DOMINO, HPRD, Wang; PMID 12218189]
SMURF1 (E3 ubiquitin-protein ligase SMURF1) activates [this gene product] [HPRD, Wang; PMID 15761153]
TGFBR1 (TGF-beta receptor type-1) acts on [this gene product] [HPRD, PhosphoPoint; PMID 15761153]
TRIM25 (E3 ubiquitin/ISG15 ligase TRIM25) activates [this gene product] [HINT, Wang; PMID 27425606]
UBE2A (Ubiquitin-conjugating enzyme E2 A) activates [this gene product] [DIP, Wang; PMID 12640129]
UBE3A (Ubiquitin-protein ligase E3A) activates [this gene product] [DIP, Wang; PMID 21532592]
UCHL1 (Ubiquitin carboxyl-terminal hydrolase isozyme L1) activates [this gene product] [DIP, KEGG-MEDICUS; PMID 20439756]
Signalling regulators without a cited paper, each activates [this gene product]: APLP1, CTNNB1, DNAJB1, GFAP, LAMB1, PSEN1 [Cui2007, Wang]; CDK4, EIF1, EIF1AX, EIF2S2, EIF5, EIF5B, EIF6, FBXO2, MAP2K7, MAPK10, NEK2, PRKCZ, PTK2B, RBX1, RNF41, RPS6KB1, SAE1, SCYL2, SH3GLB1, SH3GLB2, SUMO1, UBE2I, WEE1, YES1 [Wang]
Signalling regulators without a cited paper, each inhibits [this gene product]: HSPA1A, HSPA1B [Wang]
Signalling regulators without a cited paper, each acts on [this gene product]: MAP3K1, MAP3K3, RIPK3 [PhosphoPoint]; PINK1 [PhosphoSite]
HSF1 (Heat shock factor protein 1) induces transcription of [this gene product] [ENCODE-proximal, ReMap, TRRUST, DoRothEA confidence B; PMID 20692357]
Phosphorylation at Ser65 by PINK1 [PhosphoSite]
Phosphorylation at Thr66 by PINK1 [PhosphoSite]
Binding partners, no direction known: ADRM1 [DIP, HINT; PMID 18497817, 18497827, 25702870, 25702872, 28292943, 28442575, 30962947, 32160516]; BIRC2 [DIP, HINT, HPRD; PMID 25383668, 30523153, 16510124]; CBLB [DIP, NetPath; PMID 16007098, 22158902, 19531499]; CCNE1 [Cui2007, Wang]; CDC34 [Cui2007, DIP, HINT, HPRD, Wang; PMID 18723677, 24316736, 16123592, 34705497]; CDKN1B [HINT, HPRD, Wang; PMID 15469821, 16123592, 16209941]; CTNNA1 [Cui2007, Wang]; DAZAP2 [HPRD, HuRI, IntAct, SPIKE; PMID 16189514, 21516116, 32296183, 16713569]; EGF [NetPath, Wang; PMID 19531499]; FANCD2 [Cui2007, HPRD, Wang; PMID 15694335]; HDAC6 [HINT, HPRD; PMID 12354939, 22069321, 35271311]; HGS [DOMINO, HPRD; PMID 12207904, 16429130]; IKBKG [DIP, HPRD, SPIKE; PMID 17101977, 19675569, 21455180, 21455181, 14695475, 16267042, 16189514]; JUN [HINT, HPRD; PMID 16023596, 8087846]; MARK3 [DIP, Lit-BM-17; PMID 17726107]; MYBL2 [HPRD, SPIKE; PMID 10871850, 16189514]; NFKBIA [Cui2007, DIP, Wang; PMID 17206147, 18723677, 24509793]; POLI [HINT, HPRD; PMID 16763556, 24789524]; PRKN [DIP, HINT, HPRD, SPIKE; PMID 24856362, 26161729, 15105460, 28414322, 29995846, 30446597, 16189514]; PSMD2 [DIP, HINT; PMID 26912900, 30479383]; PSMD4 [DIP, HINT, HPRD; PMID 16007098, 17662948, 28292943, 30479383, 9488668]; RABGEF1 [HPRD, IntAct; PMID 16499958]; RAD23A [DIP, HINT, HPRD; PMID 16007098, 23562397, 23823328, 28365903, 16712842]; RAD23B [HINT, HPRD, HuRI, IntAct; PMID 17662948, 16712842, 32296183]; RIGI [DIP, DOMINO; PMID 17460044, 24590070, 18636086]; RNF11 [HINT, HPRD, IntAct, Lit-BM-17, SPIKE; PMID 14755250, 33961781, 15231748, 16189514]; RNF168 [DIP, HINT; PMID 22266820, 26503038, 16499958, 38242129]; RNF31 [DIP, HINT; PMID 21455181, 22158122, 26789245, 33961781]; RPL27A [InnateDB, Wang; PMID 24816145]; RPL28 [InnateDB, Wang; PMID 24816145]
Binding partners, no direction known: RPL30 [InnateDB, Wang; PMID 24816145]; RPL5 [InnateDB, Wang; PMID 24816145]; RPS20 [InnateDB, Wang; PMID 24816145]; RPS27A [DIP, Wang; PMID 19465916, 20133640, 21455180, 21455181, 22367539]; RPS6 [InnateDB, Wang; PMID 24816145]; RPS8 [InnateDB, Wang; PMID 24816145]; RPS9 [InnateDB, Wang; PMID 24816145]; SKP2 [Cui2007, HPRD, Wang; PMID 15070733]; SMURF2 [DIP, HINT, IntAct; PMID 25438670, 14755250, 17719543, 29964046]; SNCA [Cui2007, HPRD, Wang; PMID 11603807]; SQSTM1 [DIP, DOMINO, HPRD; PMID 16007098, 17389358, 25686248, 19427866, 8702753]; STAMBP [DIP, HINT, IntAct; PMID 23201676, 14755250, 32814053]; TAX1BP1 [HINT, HuRI; PMID 29940186]; TNFAIP3 [DIP, HINT; PMID 26649818, 21095585, 27732584, 33961781]; TRAF6 [DIP, HPRD, SPIKE; PMID 19091944, 19675569, 26068852, 15125833, 16189514]; UBA52 [DIP, HINT, Wang; PMID 19465916, 20133640, 21455180, 21455181, 22367539, 27768314, 33961781]; UBAC1 [HINT, HuRI, IntAct; PMID 33961781, 32296183]; [this gene product] [DIP, HINT, NetPath; PMID 19465916, 20133640, 21455180, 21455181, 22367539, 21095585, 21228232, 23563141, 25527291, 26010437, 26750481, 26876099, 26971995, 26976582, 27197715, 27259151, 27768314, 27912065, 28292943, 28442575, 28553961, 28943312, 28945249, 29053960, 29111344, 29266436, 29422536, 29864443, 29940186, 30336976, 30523153, 30589182, 30753618, 30962947, 31303481, 31350353, 31677892, 32160516, 32675241, 32731397, 33135682, 33450248, 34644557, 34705497, 35027744, 35271311, 36007613, 37047047, 37185902, 37620400, 37938554, 37957213, 38096325, 19531499]; UBC [DIP, HINT, Wang; PMID 19465916, 20133640, 21455180, 21455181, 22367539, 33238157, 37185902]; UBE2D2 [DIP, HINT, Lit-BM-17; PMID 18264111, 20152160, 22902369, 26656854, 26789245, 28553961, 28681414, 30523153, 33450248, 33961781]; UBE2D3 [DIP, HINT; PMID 20133640, 27182664, 38242129]; UBE2K [DIP, HINT; PMID 16007098, 18264111, 26592444, 30336976, 34397214, 35027744]; UBE2L3 [DIP, HINT, InnateDB, Wang; PMID 18264111, 21532592, 30015617, 30446597, 33961781, 24816145]; UBE2L6 [DIP, Wang; PMID 18264111]; UBE2N [HINT, HPRD; PMID 16129784, 26903517, 27425606, 29176576, 29496391]; UBE2S [HINT, Lit-BM-17; PMID 26828794]; UBQLN2 [HINT, HuRI; PMID 34356632]; USP1 [HINT, HPRD; PMID 15694335, 33795880]; USP14 [HINT, InnateDB; PMID 27428775, 35477760, 24816145]; USP2 [HINT, InnateDB; PMID 16905103, 30763569, 24816145]
Binding partners, no direction known: USP21 [DIP, HINT; PMID 23201676, 21399617]; USP30 [DIP, HINT; PMID 24896179, 25621951, 28945249]; USP7 [HINT, Lit-BM-17; PMID 12507430, 27452404, 29249604]; VPS36 [DIP, Lit-BM-17; PMID 17057716]; XIAP [HINT, HPRD; PMID 15218035, 29053960, 36243803]; YWHAG [DOMINO, InnateDB; PMID 15324660, 24816145]; YWHAZ [DOMINO, InnateDB; PMID 15324660, 24816145]

Intercellular roles and location: ecm, extracellular, intracellular
NetPath pathways: Epidermal growth factor receptor (EGFR)

Target: UBB
Identifier: P0CG47
Protein name: Polyubiquitin-B